S. pyogenes EndoS mediates hydrolysis of the N-linked glycan from the Fc region of host immunoglobulin-gamma (IgG), preventing activation of the complement pathway (Streptococcus pyogenes and Human)
Organism: Homo sapiens, Streptococcus pyogenes serotype M1
Type: Gene Ontology causal activity model
Gene products: C1QA, C1QB, C1QC, C1R, C1S, C2, C3, C3AR1, C4A, C5, C5AR1, C6, C7, C8A, C8B, C8G, C9, IGHG1, endoS

Activities in causal order:
1. mannosyl-glycoprotein endo-beta-N-acetylglucosaminidase activity, enabled by endoS [direct assay: PMID 29760474]
   input: IGHG1 [PMID 29760474]
   occurs in: host extracellular region [PMID 18182097]
   part of: symbiont-mediated evasion of host immune response [PMID 31092533]
   removes input for (-) step 2 (complement component C1q complex IgG binding) [direct assay: PMID 29760474]
2. IgG binding, enabled by complement component C1q complex (made of C1QA, C1QB, C1QC) [direct assay: PMID 29449492]
   occurs in: symbiont cell surface [PMID 34155115]
   part of: complement activation, classical pathway [PMID 29449492]
   directly positively regulates (+) step 3 (C1R serine-type endopeptidase activity) [direct assay: PMID 29449492]
3. serine-type endopeptidase activity, enabled by C1R [direct assay: PMID 11673533]
   input: C1R [PMID 11673533]
   occurs in: symbiont cell surface [PMID 34155115]
   part of: zymogen activation (part of complement activation, classical pathway) [PMID 11673533]
   directly positively regulates (+) step 4 (C1R serine-type endopeptidase activity) [direct assay: PMID 11673533]
4. serine-type endopeptidase activity, enabled by C1R [direct assay: PMID 11673533]
   input: C1S [PMID 11673533]
   occurs in: symbiont cell surface [PMID 34155115]
   part of: zymogen activation (part of complement activation, classical pathway) [PMID 11673533]
   directly positively regulates (+) step 7 (C1S serine-type endopeptidase activity) [direct assay: PMID 11673533]; step 5 (C1S serine-type endopeptidase activity) [direct assay: PMID 11673533]
5. serine-type endopeptidase activity, enabled by C1S [direct assay: PMID 16169853]
   input: C4A [PMID 16169853]
   occurs in: symbiont cell surface [PMID 34155115]
   part of: protein maturation (part of complement activation, classical pathway) [PMID 16169853]
   directly positively regulates (+) step 6 (C4A antigen binding) [direct assay: PMID 16169853]
6. antigen binding, enabled by C4A [direct assay: PMID 8538770]
   occurs in: symbiont cell surface [PMID 8538770]
   part of: opsonization (part of complement activation, classical pathway) [PMID 8538770]
   directly positively regulates (+) step 8 (C2 serine-type endopeptidase activity) [direct assay: PMID 8538770]; step 11 (C2 serine-type endopeptidase activity) [direct assay: PMID 8538770]
7. serine-type endopeptidase activity, enabled by C1S [direct assay: PMID 16169853]
   input: C2 [PMID 16169853]
   occurs in: symbiont cell surface [PMID 34155115]
   part of: zymogen activation (part of complement activation, classical pathway) [PMID 16169853]
   directly positively regulates (+) step 8 (C2 serine-type endopeptidase activity) [direct assay: PMID 16169853]
8. serine-type endopeptidase activity, enabled by C2 [direct assay: PMID 17027507, PMID 6906228]
   input: C3 [PMID 17027507, PMID 6906228]
   occurs in: symbiont cell surface [PMID 6602833]
   part of: protein maturation (part of complement activation, classical pathway) [PMID 6906228]
   directly positively regulates (+) step 10 (C3 antigen binding) [direct assay: PMID 17027507, PMID 6906228]; step 9 (C3 chemokine activity) [direct assay: PMID 17027507, PMID 6906228]
9. chemokine activity, enabled by C3 [direct assay: PMID 5778786]
   input: C3AR1 [PMID 37852260]
   occurs in: extracellular region [PMID 37852260]
   part of: leukocyte chemotaxis (part of complement activation) [PMID 342601]
10. antigen binding, enabled by C3 [direct assay: PMID 3897448]
   occurs in: symbiont cell surface [PMID 3897448]
   part of: opsonization (part of complement activation, classical pathway) [PMID 3897448]
   directly positively regulates (+) step 11 (C2 serine-type endopeptidase activity) [direct assay: PMID 3897448]
11. serine-type endopeptidase activity, enabled by C2 [direct assay: PMID 18204047]
   input: C5 [PMID 18204047]
   occurs in: symbiont cell surface [PMID 6602833]
   part of: protein maturation (part of activation of membrane attack complex (part of complement activation, classical pathway)) [PMID 18204047]
   directly positively regulates (+) step 13 (membrane attack complex wide pore channel activity) [direct assay: PMID 18204047]; step 12 (C5 chemokine activity) [direct assay: PMID 18204047]
12. chemokine activity, enabled by C5 [direct assay: PMID 342601]
   input: C5AR1 [PMID 37852260]
   occurs in: extracellular region [PMID 37852260]
   part of: leukocyte chemotaxis (part of complement activation) [PMID 342601]
13. wide pore channel activity, enabled by membrane attack complex (made of C5, C6, C7, C8A, C8B, C8G, C9) [direct assay: PMID 30552328]
   occurs in: other organism cell membrane [PMID 30552328]
   part of: killing of cells of another organism (part of complement activation) [PMID 30552328]